CPD-175 (cpd37298) in ModelSEED biochemistry

formula C85H140O8P, charge -1, mass 1321.0; SMILES CC(C)=CCC/C(C)=C/CC/C(C)=C/CC/C(C)=C\CC/C(C)=C\CC/C(C)=C\CC/C(C)=C\CC/C(C)=C\CC/C(C)=C\CC/C(C)=C\CC/C(C)=C\CC/C(C)=C\CC/C(C)=C\CC/C(C)=C\CC/C(C)=C\CC[C@H](C)CCOP(=O)([O-])O[C@H]1OC[C@@H](O)[C@H](O)[C@H]1O; InChIKey WXEXXAMGVPRPNU-OYTMYVOUSA-M

MetaCyc CPD-175

Formed in:
- UDP-xylose + DOLICHOLP <=> UDP + CPD-175 (rxn17622, EC 2.4.2.32)
Consumed in:
- General-Protein-Substrates + CPD-175 <=> D-Xylosylprotein + DOLICHOLP (rxn17623, EC 2.4.2.33)
- Protein-L-serines + CPD-175 <=> H+ + Core-Protein-L-Ser-Xyl + DOLICHOLP (rxn48548, EC 2.4.2.33)